MNXR111881: R08330

Reaction: 2-n-Propyl-4-oxopentanoic acid (MNXM6739) = 4-Hydroxyvalproic acid (MNXM6891)
Not balanced or not checked.

The same reaction in each source database:
- KEGG R08330: 4-Hydroxyvalproic acid <=> 2-n-Propyl-4-oxopentanoic acid
- ModelSEED rxn11857 (R08330): 4-OH-VPA = 2 H+ + 4-Keto-VPA
